Hsf1 (MGI:MGI:96238)
Organism: Mus musculus
Type: Gene Ontology causal activity model

Annotated activities:
- Hsf1 has DNA binding [PMID 11032181]
- Hsf1 has RNA polymerase II cis-regulatory region sequence-specific DNA binding [PMID 18434628]
- Hsf1 has RNA polymerase II intronic transcription regulatory region sequence-specific DNA binding [GO_REF:0000008]
- Hsf1 has chromatin binding; occurs in oocyte [PMID 21690297]
- Hsf1 acts causally upstream of or within embryonic placenta development (results in development of placenta) [PMID 10545106]
- Hsf1 acts causally upstream of or within negative regulation of cell population proliferation [PMID 15483628]
- Hsf1 acts causally upstream of or within negative regulation of tumor necrosis factor production [PMID 10545106]
- Hsf1 acts causally upstream of or within female meiotic nuclear division (occurs in oocyte) [PMID 21690297]
- Hsf1 acts causally upstream of or within protein phosphorylation [PMID 18755693]
- Hsf1 acts causally upstream of or within response to heat [PMID 10545106]
- Hsf1 acts causally upstream of or within positive regulation of multicellular organism growth [PMID 10545106]
- Hsf1 acts causally upstream of or within in utero embryonic development [PMID 10545106]
- Hsf1 acts causally upstream of or within response to lipopolysaccharide [PMID 10545106]
- Hsf1 acts causally upstream of or within regulation of spindle checkpoint [PMID 21690297]
- Hsf1 acts causally upstream of or within embryonic process involved in female pregnancy [PMID 10545106]
- Hsf1 acts causally upstream of or within embryonic placenta development (results in development of extraembryonic component) [PMID 10545106]
- Hsf1 acts causally upstream of or within spermatogenesis [PMID 14994269]
- Hsf1 acts causally upstream of or within positive regulation of transcription by RNA polymerase II [GO_REF:0000008]
- Hsf1 has sequence-specific DNA binding; occurs in lens [PMID 18755693]
Other statements:
- Hsf1 (located in cytoplasm (part of animal zygote)) [PMID 14766729]
- Hsf1 (located in cytoplasm) [PMID 11032181]
- Hsf1 (located in nucleus) [PMID 11032181]
- Hsf1 (located in pronucleus (part of animal zygote)) [PMID 14766729]
- Hsf1 (part of protein-containing complex) [PMID 17785525]